SENP2: innate immunity interactions
Curated in InnateDB. Organism: Homo sapiens.

APP interacts with SENP2 (physical association). protein array, PMID 21832049
SENP2 interacts with ELAVL1 (physical association; SENP2 rna). anti bait coimmunoprecipitation, epithelial cell, cervical cancer cell line, PMID 19322201
SENP2 interacts with IKBKG (physical association). affinity chromatography technology, PMID 20098747; affinity chromatography technology, PMID 21777808; protein array, PMID 20098747; pull down, epithelial cell, embryonic kidney cell line, PMID 20098747